Icodextrin
Rattus norvegicus, Comparative Toxicogenomics Database, MeSH D000077607

Effects on cell and tissue processes:
- Icodextrin results in increased cellular senescence, in Epithelium (PMID 12566067)
- Icodextrin results in increased membrane lipid catabolic process, in Epithelium (PMID 12566067)
- Icodextrin affects mitotic cell cycle, in Epithelium (PMID 12566067)
